proline racemase
EC 5.1.1.4
Class: Isomerases > Racemases and epimerases > Acting on amino acids and derivatives
Systematic name: proline racemase

## Reaction
L-proline = D-proline

## Reactions in KEGG
L-Proline <=> D-Proline (R01255)

## Substrates
L-proline

## Products
D-proline

## Pathways
Arginine and proline metabolism (map00330)
D-Amino acid metabolism (map00470)
Metabolic pathways (map01100)

## Orthologs
proline racemase (prdF, K01777)

## History
EC 5.1.1.4 created 1961

## References
STADTMAN TC and ELLIOTT P. Studies on the enzymic reduction of amino acids. II. Purification and properties of D-proline reductase and a proline racemase from Clostridium sticklandii. J Biol Chem 228:983-97 (1957) PMID:13475375
